Automatic matches of the figure's words to Homo sapiens gene names (unchecked): PSD, DES, CHM

Caption: Proposed metabolic pathway for the degradation of VFA and TCE inferred from the metaproteomic data. Enzymes identified in this study are underlined. Species abbreviations are as follows: Mtt Methanothermobacter sp.; Msa Methanosaeta sp.; Mtb Methanobacterium sp.; Msr Methanosarcinales sp.; Mtc Methanoculleus sp.; Pel Pelotomaculum sp.; Des Desulfuromonas sp.; Psd Pseudomonas sp.; Syn Syntrophobacter sp.; Pro Propionibacterium sp.; Geo Geobacter sp. Enzymes were identified from the bioreactors indicated within square brackets, where R1: 37°C TCE-supplemented; R2: 37°C control; R3: 15°C TCE-supplemented; R4: 15°C control.
Paper: Impact of Trichloroethylene Exposure on the Microbial Diversity and Protein Expression in Anaerobic Granular Biomass at 37°C and 15°C. Alma Siggins, et al. Archaea. 2012;2012:940159. PMC3502766, F5
Pathway figure: Proposed metabolic pathway for the degradation of VFA and TCE inferred from the metaproteomic data
